Pathway: biotin biosynthesis
Organism: Caulobacter vibrioides (strain NA1000 / CB15N) (Caulobacter crescentus)

Class: Cofactor biosynthesis

Member: Putative 8-amino-7-oxononanoate synthase, gene bioF (CCNA_01647), UniProt B8GVE2, EC 2.3.1.47
  6-carboxyhexanoyl-[ACP] + L-alanine + H(+) = (8S)-8-amino-7-oxononanoate + holo-[ACP] + CO2 [RHEA:42288]
  Cofactors: pyridoxal 5'-phosphate
  Function: Catalyzes the decarboxylative condensation of pimeloyl-[acyl-carrier protein] and L-alanine to produce 8-amino-7-oxononanoate (AON), [acyl-carrier protein], and carbon dioxide.

Sub-pathway: biotin from 7,8-diaminononanoate
Step 1 of 2: ATP-dependent dethiobiotin synthetase BioD, gene bioD (CCNA_01646), UniProt B8GVE1, EC 6.3.3.3
  (7R,8S)-7,8-diammoniononanoate + CO2 + ATP = (4R,5S)-dethiobiotin + ADP + phosphate + 3 H(+) [RHEA:15805]
  Cofactors: Mg(2+)
  Location: Cytoplasm
  Evidence for the pathway: by sequence model
Step 2 of 2: Biotin synthase, gene bioB (CCNA_03636), UniProt B8H640, EC 2.8.1.6
  (4R,5S)-dethiobiotin + (sulfur carrier)-SH + 2 reduced [2Fe-2S]-[ferredoxin] + 2 S-adenosyl-L-methionine = (sulfur carrier)-H + biotin + 2 5'-deoxyadenosine + 2 L-methionine + 2 oxidized [2Fe-2S]-[ferredoxin] [RHEA:22060]
  Cofactors: [4Fe-4S] cluster, [2Fe-2S] cluster
  Evidence for the pathway: by sequence model
